Relations of Homo sapiens VSX1 in Comparative Toxicogenomics Database, through Pathway Commons
Pathway Commons computed the links between genes from records about chemicals. Many just mean that two genes share a chemical or a treatment in the cited papers.

VSX1 has its expression controlled by NOG [PMID 27188386].
VSX1 is affected by N(alpha)-methyl-L-tryptophan [PMID 31054353]; Resveratrol [PMID 23557933]; Tetrachlorobisphenol A [PMID 31326446]; amosite asbestos [PMID 29626692]; arsenite(3-) [PMID 23974009]; benzo[a]pyrene [PMID 27901495]; cisplatin [PMID 27392435]; copper(II) sulfate [PMID 19549813]; crocidolite asbestos [PMID 29626692]; dorsomorphin [PMID 27188386]; formaldehyde [PMID 27905399]; hydrogen peroxide [PMID 18951874]; paracetamol [PMID 22230336]; phenylmercury acetate [PMID 27188386]; theophylline [PMID 18951874].